Organism: Homo sapiens
Source: Vesiclepedia, vesicle

Members (3803):
1. 2, A1BG, A2M, AAK1, AARS1, ABAT, ABCA4, ABCA5, ABCB1, ABCB11, ABCB4, ABCB6, ABCC1, ABCC10, ABCC2, ABCC4, ABCD4, ABCE1, ABCF1, ABHD14A, ABHD14B, ABHD17A, ABHD17B, ABHD17C, ABHD8, ABI1, ABI2, ABI3BP, ABO, ABR, ABRACL, ACAA1, ACAA2, ACACA, ACADM, ACADSB, ACADVL, ACAP2, ACAT1, ACAT2, ACE, ACE2, ACLY, ACMSD, ACO1, ACO2, ACOT1, ACOT11, ACOT7, ACOT9
2. ACOX1, ACP1, ACP2, ACP3, ACR, ACSL1, ACSL3, ACSL4, ACSM2A, ACTA1, ACTA2, ACTB, ACTBL2, ACTC1, ACTG1, ACTN1, ACTN2, ACTN3, ACTN4, ACTR1A, ACTR1B, ACTR2, ACTR3, ACTR3B, ACVR1B, ACY1, ACY3, ADA2, ADAM10, ADAM9, ADAMTS1, ADAMTS13, ADCY3, ADCY5, ADD1, ADD3, ADGRE1, ADGRE5, ADGRF1, ADGRF5, ADGRG1, ADGRL1, ADH1C, ADH5, ADH6, ADH7, ADIRF, ADK, ADRB2, ADSL
3. ADSS2, AFAP1L2, AFDN, AFM, AGAP2, AGFG2, AGL, AGMAT, AGO1, AGRN, AGT, AHCY, AHCYL1, AHCYL2, AHNAK, AHSA1, AHSG, AIDA, AIF1L, AIFM1, AIFM2, AIMP2, AK1, AK2, AK4, AKAP12, AKR1A1, AKR1B1, AKR1B10, AKR1C1, AKR1C2, AKR1C3, AKR7A2, AKR7A3, AKT2, ALAD, ALB, ALCAM, ALDH16A1, ALDH1A1, ALDH1A3, ALDH1B1, ALDH1L1, ALDH1L2, ALDH2, ALDH3A1, ALDH3A2, ALDH3B1, ALDH6A1, ALDH7A1
4. ALDH8A1, ALDH9A1, ALDOA, ALDOB, ALDOC, ALK, ALOX12, ALOX12B, ALOX15B, ALOX5, ALPG, ALPI, ALPL, ALPP, AMBP, AMIGO2, AMN, AMPD2, AMPD3, AMY1A, AMY1B, AMY1C, AMY2A, AMY2B, ANGPTL1, ANGPTL2, ANGPTL6, ANKFY1, ANKIB1, ANKRD13A, ANKRD2, ANKS1A, ANO1, ANO6, ANO7, ANP32A, ANPEP, ANTXR2, ANXA1, ANXA10, ANXA11, ANXA13, ANXA2, ANXA3, ANXA4, ANXA5, ANXA6, ANXA7, ANXA8, ANXA8L1
5. ANXA9, AOC1, AOC3, AOX1, AP1B1, AP1G1, AP1G2, AP1M1, AP1M2, AP2A1, AP2A2, AP2B1, AP2M1, AP2S1, AP3B1, AP3D1, AP3M1, APCDD1, APCS, APEH, APEX1, APLP2, APMAP, APOA1, APOA2, APOA5, APOB, APOBEC3C, APOBEC3F, APOBEC3G, APOC1, APOC3, APOD, APOE, APOH, APOL1, APOM, APP, APPL1, APPL2, APRT, AQP1, AQP2, AQP5, AQP7, ARCN1, ARF1, ARF3, ARF4, ARF5
6. ARF6, ARFGEF1, ARFGEF2, ARG1, ARGLU1, ARHGAP1, ARHGAP12, ARHGAP18, ARHGAP27, ARHGAP29, ARHGAP35, ARHGAP36, ARHGAP39, ARHGAP6, ARHGDIA, ARHGDIB, ARHGEF1, ARHGEF10L, ARHGEF12, ARHGEF16, ARHGEF18, ARHGEF37, ARL13B, ARL15, ARL2, ARL3, ARL6, ARL6IP5, ARL8A, ARL8B, ARMC9, ARMH3, ARMT1, ARPC1A, ARPC1B, ARPC2, ARPC3, ARPC4, ARPC5, ARPC5L, ARPIN, ARRB1, ARRDC1, ARSA, ARSB, ARSD, ARSF, ARSL, ASAH1, ASAP2
7. ASB6, ASCC3, ASL, ASMTL, ASPA, ASPDH, ASPSCR1, ASS1, ASXL2, ATG3, ATG4B, ATIC, ATL3, ATOX1, ATP11A, ATP12A, ATP13A3, ATP1A1, ATP1A2, ATP1A3, ATP1A4, ATP1B1, ATP1B3, ATP2A2, ATP2B1, ATP2B2, ATP2B3, ATP2B4, ATP4A, ATP5F1A, ATP5F1B, ATP5F1C, ATP5MF, ATP5MG, ATP5PB, ATP5PD, ATP5PO, ATP6AP1, ATP6AP2, ATP6V0A1, ATP6V0A4, ATP6V0D1, ATP6V0D2, ATP6V1A, ATP6V1B1, ATP6V1B2, ATP6V1C1, ATP6V1C2, ATP6V1D, ATP6V1E1
8. ATP6V1E2, ATP6V1F, ATP6V1G1, ATP6V1G3, ATP6V1H, ATP8A1, ATP8B1, ATP9A, ATRN, ATRX, ATXN10, AUP1, AURKB, AXIN1, AXL, AZGP1, B2M, B3GNT2, B3GNT8, B4GALT1, B4GALT3, B4GALT4, B4GAT1, BABAM2, BACE2, BAG2, BAG3, BAG5, BAG6, BAIAP2, BAIAP2L1, BANF1, BARD1, BASP1, BAX, BBOX1, BBS1, BBS2, BBS9, BCAM, BCAP31, BCAS1, BCLAF1, BCR, BDH2, BGN, BHMT, BHMT2, BID, BIN1
9. BIN3, BIRC6, BLK, BLMH, BLNK, BLVRA, BLVRB, BNIPL, BPGM, BPI, BPIFB1, BPIFB2, BPNT1, BPTF, BRAF, BRD4, BRI3, BRK1, BROX, BSG, BSPRY, BST1, BST2, BTAF1, BTBD7, BTD, BZW1, C11orf52, C11orf54, C12orf57, C16orf89, C1QA, C1QB, C1QC, C1QTNF5, C1R, C1RL, C1S, C1orf226, C2, C3, C4A, C4B, C4BPA, C4BPB, C5, C6, C6orf120, C6orf132, C7
10. C8A, C8B, C8G, C9, CA1, CA12, CA2, CA4, CAB39, CAB39L, CABP1, CACNA2D1, CACNA2D2, CACYBP, CAD, CADM1, CADM4, CADPS2, CALB1, CALD1, CALHM5, CALM1, CALM2, CALM3, CALR, CALU, CAMK2D, CAMK2G, CAMK4, CAMP, CAND1, CAND2, CANT1, CANX, CAP1, CAPG, CAPN1, CAPN2, CAPN5, CAPN6, CAPN7, CAPNS1, CAPRIN1, CAPS, CAPZA1, CAPZA2, CAPZB, CARD11, CARHSP1, CARS1
11. CASKIN1, CASKIN2, CASP14, CAST, CAT, CAV1, CAVIN2, CBFB, CBR1, CBR3, CBX3, CC2D1A, CC2D1B, CCDC198, CCDC22, CCDC25, CCDC28A, CCM2, CCN1, CCN2, CCN5, CCNY, CCNYL1, CCT2, CCT3, CCT4, CCT5, CCT6A, CCT6B, CCT7, CCT8, CCZ1, CCZ1B, CD109, CD14, CD151, CD177, CD200, CD248, CD276, CD2AP, CD300LG, CD36, CD38, CD44, CD46, CD47, CD55, CD59, CD5L
12. CD63, CD81, CD82, CD84, CD9, CDC37, CDC42, CDC42BPA, CDC42BPB, CDC42SE1, CDC42SE2, CDC73, CDCP1, CDH1, CDH13, CDH16, CDH19, CDH2, CDH5, CDHR2, CDHR5, CDK1, CDK13, CDK14, CDK16, CDK18, CDK2, CDK3, CDK5, CDK6, CDK9, CDKL1, CEACAM1, CEACAM5, CEACAM6, CEACAM7, CEACAM8, CEL, CELSR2, CEMIP2, CENPE, CEP104, CEP350, CEP55, CERT1, CES2, CETN2, CETP, CFAP20, CFAP45
13. CFB, CFD, CFHR1, CFHR2, CFI, CFL1, CFL2, CHAT, CHCHD3, CHGA, CHGB, CHI3L1, CHKB, CHL1, CHMP1A, CHMP1B, CHMP2A, CHMP2B, CHMP3, CHMP4A, CHMP4B, CHMP4C, CHMP5, CHMP6, CHMP7, CHP1, CHST3, CHTF8, CIAPIN1, CIB1, CILK1, CILP2, CKAP4, CKAP5, CKB, CKMT1A, CLASP2, CLCA4, CLCN5, CLCN7, CLDN1, CLDN10, CLDN14, CLDN19, CLDN23, CLDN3, CLDN4, CLDN5, CLDN7, CLEC11A
14. CLEC14A, CLEC18A, CLEC3B, CLIC1, CLIC3, CLIC4, CLIC5, CLIC6, CLINT1, CLN5, CLRN3, CLTA, CLTC, CLTCL1, CLTRN, CLU, CMBL, CMPK1, CMTM7, CMYA5, CNBP, CNDP2, CNFN, CNKSR1, CNKSR3, CNN2, CNN3, CNNM3, CNP, CNPY2, CNTFR, CNTN1, CNTN5, COASY, COBL, COBLL1, COCH, COL12A1, COL14A1, COL15A1, COL18A1, COL19A1, COL1A1, COL1A2, COL26A1, COL4A2, COL4A6, COL5A2, COL6A1, COL6A3
15. COL7A1, COL8A1, COLEC12, COMT, COPA, COPB1, COPB2, COPE, COPG1, COPG2, COPS2, COPS3, COPS4, COPS5, COPS6, COPS7A, COPS8, COPZ1, CORO1A, CORO1B, CORO1C, CORO7, COTL1, COX4I1, COX5A, COX5B, CP, CPA1, CPA4, CPAMD8, CPD, CPE, CPM, CPN1, CPN2, CPNE1, CPNE2, CPNE3, CPNE4, CPNE5, CPNE6, CPNE8, CPPED1, CPQ, CPT2, CPTP, CPVL, CPXM2, CR1, CRABP2
16. CRACR2A, CRADD, CRB2, CRB3, CREG1, CRIM1, CRIP2, CRISP3, CRK, CRKL, CRNN, CRTAC1, CRYAA, CRYAB, CRYBB2, CRYBG1, CRYBG2, CRYL1, CRYM, CRYZ, CRYZL1, CS, CSE1L, CSF1, CSK, CSN1S1, CSNK1A1, CSNK1D, CSNK1E, CSNK1G1, CSNK1G2, CSNK2A1, CSNK2A2, CSNK2B, CSPG4, CSPP1, CSRP1, CST3, CST4, CST6, CSTA, CSTB, CTBS, CTDSP1, CTDSPL, CTH, CTNNA1, CTNNA2, CTNNB1, CTNND1
17. CTPS1, CTPS2, CTSA, CTSB, CTSC, CTSD, CTSF, CTSG, CTSH, CTSL, CTSZ, CTTN, CUBN, CUL1, CUL2, CUL3, CUL4A, CUL4B, CUL5, CUTA, CXADR, CXCL12, CYB5A, CYB5R3, CYBA, CYBB, CYBRD1, CYC1, CYFIP1, CYFIP2, CYP1A1, CYP4A11, CYRIA, CYRIB, CYS1, CYSRT1, CYSTM1, CYTH2, CZIB, DAAM1, DAB2, DAD1, DAG1, DARS1, DAZAP1, DAZAP2, DBH, DBI, DBN1, DBNL
18. DCBLD2, DCD, DCDC2, DCHS1, DCN, DCTN1, DCTN2, DCTN4, DCUN1D1, DCXR, DDAH1, DDAH2, DDB1, DDC, DDI2, DDOST, DDR1, DDR2, DDRGK1, DDT, DDX1, DDX11, DDX17, DDX39B, DDX3X, DDX3Y, DDX49, DDX6, DECR1, DEFA1B, DEFB1, DEK, DENND2D, DENND4C, DERA, DFFA, DHRS1, DHRS11, DHRS2, DHX15, DHX29, DHX30, DHX36, DHX57, DHX9, DIAPH1, DIAPH2, DIP2A, DIP2B, DIP2C
19. DKK3, DLD, DLG1, DLGAP4, DLST, DMKN, DMXL1, DNAH1, DNAH10, DNAJA1, DNAJA2, DNAJB1, DNAJB11, DNAJB2, DNAJB6, DNAJC11, DNAJC13, DNAJC28, DNAJC3, DNAJC5, DNAJC7, DNASE1, DNASE1L1, DNM1, DNM1L, DNM2, DNPEP, DNPH1, DOCK1, DOCK10, DOCK11, DOCK5, DOCK7, DOCK9, DOP1B, DPEP1, DPP10, DPP3, DPP4, DPP6, DPP7, DPP9, DPT, DPYS, DPYSL2, DPYSL3, DRG1, DRG2, DSC1, DSC2
20. DSC3, DSG1, DSG2, DSG3, DSP, DST, DSTN, DSTYK, DTX2, DTX4, DUOX1, DUOX2, DUSP23, DUSP3, DUSP9, DYNC1H1, DYNC1I2, DYNC1LI1, DYNC1LI2, DYNC2H1, DYNLL1, DYNLL2, DYNLRB1, DYNLRB2, DYNLT1, DYRK2, DYRK3, DYSF, DZIP1, DZIP3, ECE1, ECH1, ECHDC1, ECHS1, ECI1, ECM1, ECPAS, EDC4, EDF1, EDIL3, EEA1, EEF1A1, EEF1A2, EEF1B2, EEF1D, EEF1E1, EEF1G, EEF2, EEIG1, EFEMP1
21. EFEMP2, EFHD2, EFNB1, EFNB2, EFR3A, EFTUD2, EGF, EGFR, EHD1, EHD2, EHD3, EHD4, EHHADH, EIF1, EIF2B1, EIF2D, EIF2S1, EIF2S2, EIF2S3, EIF3A, EIF3B, EIF3C, EIF3D, EIF3E, EIF3F, EIF3H, EIF3I, EIF3K, EIF3L, EIF3M, EIF4A1, EIF4A2, EIF4A3, EIF4B, EIF4G1, EIF4G2, EIF4H, EIF5, EIF5A, EIF5A2, EIF5AL1, EIF5B, EIF6, ELANE, ELMO3, ELOC, EMILIN1, EML2, ENAH, ENDOD1
22. ENDOU, ENG, ENO1, ENO2, ENO3, ENOPH1, ENOSF1, ENPEP, ENPP1, ENPP2, ENPP3, ENPP4, ENPP6, ENPP7, ENTPD2, ENTPD3, ENTPD6, ENTPD8, EPB41L2, EPB41L4A, EPCAM, EPDR1, EPHA1, EPHA10, EPHA2, EPHA6, EPHA7, EPHB1, EPHB2, EPHB3, EPHB4, EPHB6, EPHX1, EPHX2, EPN1, EPN3, EPPK1, EPRS1, EPS15L1, EPS8, EPS8L1, EPS8L2, EPX, ERAP1, ERAP2, ERBB2, ERBIN, ERLIN1, ERLIN2, ERMP1
23. ERO1A, ERP29, ERP44, ESAM, ESD, ESYT2, ETF1, ETFA, ETFB, ETHE1, EVA1B, EVC, EVPL, EXOC1, EXOC2, EXOC3, EXOC4, EXOC5, EXOC6, EXOC6B, EXOC7, EXOC8, EXOSC10, EXOSC9, EXT1, EXT2, EXTL2, EZR, F11, F11R, F12, F13A1, F13B, F2, F3, F5, F8A3, FABP1, FABP3, FABP5, FAH, FAHD2A, FAM114A1, FAM120A, FAM135B, FAM151A, FAM171A1, FAM177A1, FAM186B, FAM20C
24. FAM234A, FAM3B, FAM3C, FAM83F, FAM83H, FAM91A1, FANCM, FARSA, FARSB, FASN, FAT1, FAT2, FAT4, FBLN1, FBLN2, FBLN5, FBLN7, FBN1, FBP1, FBXO2, FCGBP, FCGR3A, FCGR3B, FCHO2, FCN2, FCN3, FCSK, FDPS, FER, FERMT1, FERMT2, FERMT3, FERRY3, FETUB, FGA, FGB, FGD4, FGF2, FGFR2, FGFR3, FGG, FGGY, FGL1, FGL2, FGR, FH, FHIT, FHL2, FIGNL1, FIS1
25. FKBP10, FKBP15, FKBP1A, FKBP4, FLG, FLG2, FLII, FLNA, FLNB, FLNC, FLOT1, FLOT2, FLRT2, FLRT3, FLVCR2, FMOD, FN1, FN3K, FN3KRP, FNBP1L, FNTA, FOLH1, FOLR1, FREM1, FREM2, FRK, FRMPD1, FRY, FRYL, FSCN1, FSTL1, FSTL4, FTCD, FTH1, FTL, FUBP1, FUCA1, FUCA2, FUT6, FYB2, FYN, G3BP1, G6PD, GAA, GABARAPL1, GAK, GAL3ST1, GALC, GALE, GALK1
26. GALK2, GALM, GALNS, GALNT1, GALNT10, GALNT16, GALNT18, GALNT2, GALNT3, GALNT4, GALNT6, GALNT7, GALT, GAMT, GAN, GANAB, GAPDH, GAPDHS, GAPVD1, GARS1, GART, GAS6, GATD1, GATM, GBA1, GBE1, GBF1, GBP1, GBP6, GC, GCA, GCC1, GCC2, GCLC, GCN1, GDA, GDF15, GDF7, GDI1, GDI2, GDPD3, GEMIN4, GET3, GFAP, GFM2, GFOD2, GFPT1, GFRA2, GFUS, GGA2
27. GGACT, GGCT, GGCX, GGH, GGT1, GGT5, GGT6, GHITM, GHRH, GID8, GIPC1, GIPC2, GJA1, GJC1, GK, GLA, GLB1, GLCE, GLG1, GLIPR2, GLO1, GLOD4, GLRX, GLRX3, GLTP, GLUD1, GLUL, GLYAT, GM2A, GMDS, GMPPA, GMPPB, GMPR2, GNA11, GNA12, GNA13, GNA14, GNA15, GNAI1, GNAI2, GNAI3, GNAL, GNAO1, GNAQ, GNAS, GNAT1, GNAT2, GNAT3, GNAZ, GNB1
28. GNB2, GNB3, GNB4, GNE, GNG10, GNG12, GNG5, GNG7, GNL1, GNMT, GNPDA1, GNPNAT1, GNPTG, GNS, GOLGA4, GOLGA7, GOLIM4, GOLM1, GOLPH3, GOLPH3L, GOT1, GOT2, GP2, GP5, GP6, GPATCH11, GPC1, GPC3, GPC4, GPC6, GPD1, GPD1L, GPHN, GPI, GPM6A, GPNMB, GPR107, GPR155, GPRASP1, GPRC5A, GPRC5B, GPRC5C, GPS1, GPSM1, GPT, GPX1, GPX3, GPX4, GRB14, GRB2
29. GRB7, GREB1, GRHPR, GRIN2A, GRK6, GRTP1, GSDMA, GSDMD, GSK3A, GSK3B, GSN, GSPT1, GSR, GSS, GSTA1, GSTA2, GSTK1, GSTM1, GSTM2, GSTM3, GSTM4, GSTM5, GSTO1, GSTP1, GSTT1, GSTT2, GSTT2B, GTPBP1, GTPBP4, GUCA2A, GULP1, GUSB, GYG1, GYS1, H1-0, H1-1, H1-10, H1-2, H1-3, H1-4, H1-5, H1-6, H2AC1, H2AC12, H2AC14, H2AC15, H2AC18, H2AC20, H2AC21, H2AC25
30. H2AC4, H2AC6, H2AC7, H2AJ, H2AX, H2AZ1, H2AZ2, H2BC1, H2BC11, H2BC12, H2BC13, H2BC14, H2BC15, H2BC17, H2BC18, H2BC21, H2BC26, H2BC3, H2BC5, H2BC7, H2BC9, H3-3A, H3-4, H3-5, H3C11, H3C15, H4C4, H6PD, HAAO, HACD3, HADH, HADHA, HADHB, HAGH, HAL, HAO2, HARS1, HAVCR2, HBA2, HBB, HBD, HBG2, HBM, HBS1L, HCK, HDAC11, HDAC4, HDAC6, HDDC2, HDHD2
31. HEBP1, HEBP2, HECTD1, HECTD3, HERC2, HEXA, HEXB, HGD, HGS, HHIP, HIBCH, HID1, HINT1, HINT3, HIP1R, HK1, HK2, HK3, HLA-A, HLA-B, HLA-C, HLA-DMB, HLA-DRA, HLA-E, HMCN1, HMGA1, HMGA2, HMGB1, HMGCS1, HMGCS2, HMOX1, HMOX2, HNF4A, HNMT, HNRNPA1, HNRNPA2B1, HNRNPAB, HNRNPC, HNRNPCL1, HNRNPD, HNRNPDL, HNRNPF, HNRNPH1, HNRNPH2, HNRNPH3, HNRNPK, HNRNPL, HNRNPM, HNRNPR, HNRNPU
32. HOGA1, HOMER1, HOOK3, HP, HP1BP3, HPCAL1, HPD, HPGD, HPN, HPR, HPRT1, HPX, HRAS, HRG, HRNR, HS6ST2, HSD11B2, HSD17B10, HSD17B12, HSD17B4, HSDL2, HSP90AA1, HSP90AB1, HSP90B1, HSPA12A, HSPA12B, HSPA13, HSPA1A, HSPA1B, HSPA1L, HSPA2, HSPA4, HSPA4L, HSPA5, HSPA6, HSPA8, HSPA9, HSPB1, HSPD1, HSPE1, HSPG2, HSPH1, HTATIP2, HTATSF1, HTRA1, HTT, HUWE1, HYAL1, HYDIN, HYI
33. HYOU1, HYPK, IAH1, IARS1, IBTK, ICAM1, ICAM2, ICOSLG, IDE, IDH1, IDH2, IDH3A, IDI1, IDUA, IFIT5, IFITM2, IFITM3, IFNGR1, IFT140, IFT172, IFT27, IFT46, IFT52, IFT56, IFT57, IFT70B, IFT80, IFT81, IFT88, IGF2, IGF2BP1, IGF2BP3, IGF2R, IGFALS, IGFBP2, IGFBP3, IGFBP6, IGFBP7, IGSF10, IGSF3, IGSF8, IKBIP, IKZF5, IL18, IL18BP, IL1RAP, IL1RN, IL36A, IL6ST, ILDR1
34. ILF2, ILF3, ILK, IMMT, IMPA2, IMPDH2, INF2, INPP1, INPP4A, INPP4B, INPP5A, INPP5E, INS, INSR, IPO4, IPO5, IPO7, IPO9, IQCB1, IQGAP1, IQGAP2, IQGAP3, IQSEC1, IRF6, IRGQ, ISLR, ISOC1, ISOC2, IST1, ISYNA1, ITCH, ITFG1, ITGA1, ITGA2, ITGA3, ITGA5, ITGA6, ITGA7, ITGAM, ITGAV, ITGB1, ITGB1BP1, ITGB2, ITGB3, ITGB4, ITGB5, ITGB8, ITIH1, ITIH2, ITIH4
35. ITIH5, ITLN1, ITLN2, ITM2B, ITM2C, ITPA, ITPKC, ITPR2, IVD, IVL, JAG1, JAK1, JCHAIN, JUP, KALRN, KARS1, KCMF1, KCNH6, KCNJ1, KCNK13, KCNQ2, KCP, KCTD12, KCTD3, KDELR2, KEAP1, KHDRBS1, KHK, KHNYN, KHSRP, KIAA0319L, KIAA1614, KIDINS220, KIF12, KIF13B, KIF16B, KIF1C, KIF20B, KIF21A, KIF21B, KIF24, KIF3A, KIF3B, KIF5A, KIF5B, KIF5C, KIFAP3, KIRREL1, KL, KLC2
36. KLC4, KLHL17, KLHL20, KLHL22, KLK1, KLK10, KLK12, KLK13, KLK2, KLK3, KMO, KMT2B, KMT2C, KMT2D, KNG1, KPNA1, KPNA3, KPNA4, KPNA6, KPNB1, KPRP, KRAS, KRIT1, KRT1, KRT10, KRT12, KRT13, KRT14, KRT15, KRT16, KRT17, KRT18, KRT19, KRT2, KRT20, KRT24, KRT25, KRT27, KRT28, KRT3, KRT31, KRT35, KRT4, KRT5, KRT6A, KRT6B, KRT6C, KRT7, KRT71, KRT72
37. KRT73, KRT74, KRT75, KRT76, KRT77, KRT78, KRT79, KRT8, KRT80, KRT82, KRT83, KRT84, KRT85, KRT86, KRT9, KTN1, KYAT1, KYNU, L1CAM, LAD1, LAIR1, LAIR2, LAMA1, LAMA2, LAMA5, LAMB1, LAMB2, LAMB3, LAMC1, LAMP1, LAMP2, LAMTOR1, LAMTOR2, LANCL1, LANCL2, LAP3, LAPTM4A, LARS1, LASP1, LBP, LCAT, LCK, LCMT1, LCN1, LCN2, LCP1, LDHA, LDHAL6A, LDHAL6B, LDHB
38. LDLR, LEMD2, LFNG, LGALS1, LGALS3, LGALS3BP, LGALS4, LGALS7B, LGALS8, LGALS9, LGI2, LHPP, LILRB4, LIME1, LIMS1, LIN7A, LIN7B, LIN7C, LITAF, LLGL2, LMAN2, LMBRD1, LMNA, LMNB1, LMO7, LMTK2, LNPEP, LOXL2, LPCAT2, LPIN1, LPL, LPP, LRATD2, LRBA, LRG1, LRP1, LRP2, LRPPRC, LRRC15, LRRC47, LRRC56, LRRC57, LRRC59, LRRC8A, LRRC8C, LRRK2, LRRN4, LRSAM1, LSR, LSS
39. LTA4H, LTBP2, LTBP4, LTF, LUC7L3, LUM, LUZP1, LY6D, LY6G6C, LYN, LYPLA1, LYPLA2, LYPLAL1, LYVE1, LYZ, MAB21L4, MACC1, MACF1, MACROH2A1, MACROH2A2, MAGI1, MAMDC2, MAN1A1, MAN1B1, MAN1C1, MAN2A1, MAN2A2, MAN2B1, MAN2B2, MAN2C1, MANBA, MANF, MAP2K1, MAP2K2, MAP2K3, MAP2K4, MAP3K5, MAP3K7, MAP4, MAP4K3, MAP4K4, MAPK1, MAPK13, MAPK14, MAPK3, MAPK9, MAPKAPK2, MAPRE1, MAPRE2, MAPT
40. MARCKS, MARCKSL1, MARK2, MARK3, MARS1, MARVELD3, MASP2, MAT2A, MAT2B, MATR3, MBLAC2, MBP, MBTPS1, MCAM, MCCC2, MCEMP1, MCF2L, MCM8, MCTS1, MDH1, MDH2, MDK, MDP1, ME1, MEAK7, MECOM, MEGF8, MELTF, MEMO1, MET, METAP1, METAP2, METRNL, MFAP4, MFGE8, MFSD4A, MFSD6, MGAM, MGAT1, MGAT5, MGLL, MGMT, MGP, MGRN1, MGST3, MICAL1, MICALL1, MIEN1, MIF, MINDY1
41. MINDY3, MINK1, MINPP1, MIOX, MIPOL1, MITD1, MKI67, MLEC, MLLT6, MLPH, MME, MMP1, MMP14, MMP7, MMP9, MMRN1, MMRN2, MMS19, MNDA, MOB1A, MOB1B, MOCS2, MOGS, MON2, MPDZ, MPI, MPO, MPST, MPZL2, MRAS, MRGPRF, MRI1, MROH1, MSN, MSRA, MST1R, MT-ATP6, MT-CO2, MTA1, MTAP, MTCH2, MTDH, MTHFD1, MTM1, MTMR11, MTMR12, MTMR14, MTMR2, MTOR, MTPN
42. MTR, MUC1, MUC13, MUC21, MUC4, MUC5B, MUC6, MVB12A, MVB12B, MVK, MVP, MXRA5, MXRA8, MYADM, MYDGF, MYG1, MYH10, MYH11, MYH14, MYH3, MYH9, MYL1, MYL12A, MYL12B, MYL3, MYL6, MYL6B, MYL9, MYLK3, MYO18A, MYO1B, MYO1C, MYO1D, MYO1E, MYO1F, MYO1G, MYO3B, MYO5A, MYO5B, MYO5C, MYO6, MYO7B, MYO9A, MYOF, MYOM3, NAAA, NAALAD2, NACA, NADSYN1, NAGA
43. NAGK, NAGLU, NAMPT, NANS, NAP1L1, NAP1L4, NAPA, NAPEPLD, NAPG, NAPRT, NAPSA, NARS1, NAT1, NAT8, NAV3, NAXD, NAXE, NBEAL2, NCALD, NCAM1, NCAPG, NCCRP1, NCDN, NCF2, NCF4, NCK2, NCKAP1, NCL, NCOA3, NCS1, NCSTN, NDRG1, NDRG2, NDRG3, NDST1, NDUFA4, NDUFAF4, NDUFB4, NDUFS1, NDUFS3, NEB, NEBL, NECTIN1, NECTIN2, NECTIN4, NEDD4, NEDD4L, NEDD8, NEDD9, NEFH
44. NEK7, NEO1, NES, NEU1, NEURL3, NF1, NF2, NFASC, NHERF1, NHERF2, NHLRC2, NHLRC3, NHSL3, NIBAN1, NIBAN2, NID1, NID2, NINJ1, NIPBL, NIT1, NIT2, NLN, NLRC5, NLRP7, NME1, NME2, NMRK1, NMT1, NNMT, NNT, NOMO1, NONO, NOP56, NOS1AP, NOTCH2, NOTUM, NPC1, NPC2, NPEPPS, NPHP3, NPHS1, NPHS2, NPLOC4, NPM1, NPNT, NPR1, NPR3, NPTN, NQO1, NQO2
45. NRAS, NRBP1, NRDC, NRIP3, NRP1, NSF, NT5C, NT5C2, NT5C3A, NT5DC1, NT5E, NTN4, NTPCR, NUB1, NUBP2, NUCB1, NUDT1, NUDT12, NUDT16, NUDT5, NUDT9, NUMA1, NUP155, NUP160, NUP210L, NUTF2, NXN, OAF, OBSCN, OCC1, OFD1, OGA, OGDH, OGFOD3, OGT, OLA1, OLFM4, OLR1, OPHN1, OPLAH, OPN1MW, OPN1MW2, OPTN, OR4C16, OR6C3, ORM1, ORM2, OSBP, OSBPL1A, OSBPL8
46. OSBPL9, OSCAR, OSCP1, OSTF1, OTUB1, OTUD7B, OVCA2, OXCT1, OXSR1, P2RX4, P3H1, P4HA1, P4HB, PA2G4, PABPC1, PACS1, PACSIN2, PACSIN3, PADI1, PADI2, PADI3, PADI4, PAFAH1B1, PAFAH1B2, PAFAH1B3, PAH, PAICS, PAK1, PAK2, PAK4, PAK5, PAK6, PALM, PALS1, PAM, PANK4, PAPLN, PAPPA2, PAPSS2, PARD3B, PARD6B, PARK7, PARN, PARP1, PARP14, PARP4, PARVA, PARVB, PATJ, PBLD
47. PC, PCBD1, PCBP1, PCBP2, PCBP3, PCDH1, PCDH12, PCDHA10, PCDHA3, PCDHA5, PCDHB16, PCDHB3, PCDHGA2, PCDHGA5, PCDHGB1, PCDHGB5, PCDHGB7, PCDHGC3, PCDHGC4, PCDHGC5, PCK1, PCK2, PCLO, PCMT1, PCMTD2, PCNA, PCNT, PCNX3, PCNX4, PCOLCE, PCSK1N, PCYOX1, PCYT2, PDCD10, PDCD1LG2, PDCD5, PDCD6, PDCD6IP, PDE10A, PDE12, PDE6A, PDE8A, PDE8B, PDE9A, PDGFD, PDGFRB, PDIA3, PDIA4, PDIA6, PDLIM1
48. PDLIM2, PDLIM5, PDPK1, PDXK, PDXP, PDZK1, PDZK1IP1, PEBP1, PECAM1, PEDS1, PEF1, PELI1, PELI2, PEPD, PERP, PEX1, PFAS, PFDN5, PFKFB2, PFKL, PFKM, PFKP, PFN1, PFN2, PGA3, PGAM1, PGAM2, PGAM4, PGAP6, PGC, PGCKA1, PGD, PGK1, PGK2, PGLS, PGLYRP1, PGLYRP2, PGM1, PGM2, PGM3, PGM5, PGP, PGRMC1, PHACTR4, PHB1, PHB2, PHGDH, PHKB, PHLDA1, PHLDA3
49. PHLPP1, PHPT1, PHYHD1, PI4KA, PI4KB, PICALM, PIGR, PIK3C2G, PIK3C3, PIK3CA, PIK3CB, PIK3IP1, PIK3R1, PIK3R2, PIN1, PIN4, PIP, PIP4K2A, PIP4K2B, PIP4K2C, PIP5K1A, PIP5K1C, PIR, PITHD1, PITPNA, PITPNB, PIWIL2, PKD1, PKD2, PKHD1, PKLR, PKM, PKN1, PKN2, PKP1, PKP2, PKP3, PKP4, PLA1A, PLA2G15, PLA2G4B, PLA2G4D, PLA2R1, PLAA, PLAT, PLAU, PLAUR, PLBD1, PLBD2, PLCB1
50. PLCB3, PLCD1, PLCD3, PLCE1, PLCG2, PLCH2, PLCL1, PLCL2, PLD1, PLD3, PLEC, PLEK, PLEK2, PLEKHA5, PLEKHB2, PLEKHF1, PLEKHF2, PLEKHG1, PLEKHO2, PLG, PLIN3, PLK2, PLLP, PLOD1, PLOD2, PLOD3, PLP2, PLPBP, PLPP1, PLPPR1, PLS1, PLS3, PLSCR1, PLSCR3, PLSCR4, PLTP, PLVAP, PLXDC2, PLXNA1, PLXNA2, PLXNA3, PLXNB1, PLXNB2, PM20D2, PMVK, PNKD, PNP, PNPO, PODXL, POF1B
51. POLN, POLR2H, POMGNT1, PON1, POR, POSTN, POTEE, POTEF, POTEI, POTEJ, PPA1, PPA2, PPCS, PPFIBP1, PPIA, PPIAL4A, PPIAL4C, PPIAL4G, PPIB, PPIC, PPIL1, PPIL3, PPIP5K1, PPL, PPM1A, PPM1B, PPM1F, PPM1H, PPME1, PPP1CA, PPP1CB, PPP1CC, PPP1R13L, PPP1R16A, PPP1R21, PPP1R37, PPP1R7, PPP2CA, PPP2CB, PPP2R1A, PPP2R1B, PPP2R2A, PPP2R5A, PPP3CA, PPP4R1, PPP6R2, PPT1, PPT2, PRCP, PRDX1
52. PRDX2, PRDX3, PRDX4, PRDX5, PRDX6, PREP, PREX1, PRF1, PRG2, PRKAA1, PRKAA2, PRKAB1, PRKACA, PRKACB, PRKAG1, PRKAR1A, PRKAR2A, PRKAR2B, PRKCA, PRKCD, PRKCE, PRKCH, PRKCI, PRKCQ, PRKCSH, PRKCZ, PRKD2, PRKDC, PRKG2, PRMT1, PRMT5, PRNP, PROCR, PROM1, PROM2, PROS1, PROX2, PROZ, PRPF8, PRPS2, PRPSAP1, PRPSAP2, PRSS1, PRSS8, PRTN3, PRUNE1, PRXL2A, PRXL2B, PSAP, PSAT1
53. PSEN1, PSIP1, PSKH1, PSMA1, PSMA2, PSMA3, PSMA4, PSMA5, PSMA6, PSMA7, PSMA8, PSMB1, PSMB2, PSMB3, PSMB4, PSMB5, PSMB6, PSMB7, PSMB8, PSMC1, PSMC2, PSMC3, PSMC4, PSMC5, PSMC6, PSMD1, PSMD10, PSMD11, PSMD12, PSMD13, PSMD14, PSMD2, PSMD3, PSMD5, PSMD6, PSMD7, PSMD8, PSMD9, PSME1, PSME2, PSME3, PTBP1, PTCD1, PTER, PTGDS, PTGER4, PTGES3, PTGFRN, PTGR1, PTGR2
54. PTGS1, PTGS2, PTH1R, PTK7, PTP4A1, PTP4A2, PTPA, PTPN11, PTPN13, PTPN14, PTPN21, PTPN23, PTPN6, PTPRA, PTPRC, PTPRD, PTPRF, PTPRG, PTPRJ, PTPRK, PTPRO, PTPRS, PTRHD1, PTTG1IP, PTX3, PUDP, PURB, PVR, PXDN, PXDNL, PXN, PYCARD, PYCR3, PYGB, PYGL, QARS1, QDPR, QNG1, QPCT, QPRT, QSOX1, RAB10, RAB11A, RAB11B, RAB11FIP1, RAB11FIP2, RAB11FIP4, RAB11FIP5, RAB12, RAB13
55. RAB14, RAB15, RAB17, RAB18, RAB1A, RAB1B, RAB21, RAB22A, RAB23, RAB25, RAB27A, RAB27B, RAB29, RAB2A, RAB2B, RAB31, RAB34, RAB35, RAB3A, RAB3B, RAB3C, RAB3D, RAB3GAP1, RAB3GAP2, RAB43, RAB4A, RAB4B, RAB5A, RAB5B, RAB5C, RAB6A, RAB6B, RAB6C, RAB6D, RAB7A, RAB8A, RAB8B, RAB9A, RABGAP1, RABGGTA, RAC1, RAC2, RAC3, RACK1, RAD23B, RAI14, RALA, RALB, RALBP1, RALGAPA2
56. RALGAPB, RALY, RAN, RANBP1, RANBP2, RAP1A, RAP1B, RAP1GAP, RAP1GDS1, RAP2A, RAP2B, RAP2C, RAPGEF3, RAPGEF4, RARRES1, RARRES2, RARS1, RASA1, RASA2, RASAL1, RASAL2, RASEF, RASSF5, RASSF9, RBBP9, RBM14, RBMX, RBP1, RBP4, RBP5, RBSN, RBX1, RCN1, RCN3, RDH11, RDH12, RDH14, RDX, REEP5, REG1A, RELCH, RELT, RENBP, REPS1, REPS2, RETN, REXO2, RFC1, RFFL, RFNG
57. RFTN1, RHBDF1, RHCG, RHEB, RHOA, RHOB, RHOBTB3, RHOC, RHOD, RHOF, RHOG, RHOQ, RHPN1, RIDA, RIF1, RIGI, RILPL2, RIMS2, RIPOR1, RIT1, RMC1, RNASE1, RNASE11, RNASE2, RNASE3, RNASE7, RNASET2, RNF115, RNF13, RNF149, RNF213, RNF31, RNH1, RNPEP, ROBO4, ROCK1, ROCK2, ROGDI, RP2, RPA1, RPA2, RPE, RPIA, RPL10, RPL10A, RPL10L, RPL11, RPL12, RPL13, RPL13A
58. RPL14, RPL15, RPL17, RPL18, RPL18A, RPL19, RPL21, RPL22, RPL23, RPL23A, RPL24, RPL26, RPL27, RPL27A, RPL28, RPL29, RPL3, RPL30, RPL31, RPL32, RPL34, RPL35, RPL35A, RPL36, RPL36A, RPL36AL, RPL37A, RPL38, RPL3L, RPL4, RPL5, RPL6, RPL7, RPL7A, RPL8, RPL9P8, RPLP0, RPLP1, RPLP2, RPN1, RPN2, RPS10, RPS11, RPS12, RPS13, RPS14, RPS15, RPS15A, RPS16, RPS17
59. RPS18, RPS19, RPS2, RPS20, RPS21, RPS23, RPS24, RPS25, RPS26, RPS27, RPS27A, RPS27L, RPS28, RPS29, RPS3, RPS3A, RPS4X, RPS4Y1, RPS4Y2, RPS5, RPS6, RPS6KA1, RPS6KA3, RPS7, RPS8, RPS9, RPSA, RRAGB, RRAS, RRAS2, RRBP1, RRP9, RSPRY1, RSU1, RTCA, RTCB, RTN4, RTN4RL2, RTRAF, RUVBL1, RUVBL2, RYR1, RYR3, S100A10, S100A11, S100A12, S100A13, S100A14, S100A16, S100A4
60. S100A6, S100A7, S100A8, S100A9, S100P, SACS, SAFB2, SAGE1, SAMD9, SAMM50, SAR1A, SARG, SARS1, SBDS, SBF1, SBSN, SCAF1, SCAF4, SCAMP1, SCAMP2, SCAMP3, SCARB1, SCARB2, SCEL, SCFD1, SCIN, SCN11A, SCNN1A, SCNN1B, SCNN1G, SCP2, SCPEP1, SCRIB, SCRN1, SCRN2, SCUBE2, SCYL1, SDC2, SDC4, SDCBP, SDCBP2, SDF4, SDHA, SDK1, SDR16C5, SDR9C7, SDSL, SEC11A, SEC14L2, SEC22B
61. SEC23B, SEC24B, SEC24C, SEC31A, SEC61B, SECTM1, SELENBP1, SELENOF, SEMA3C, SEMA4A, SEMA5A, SEMA6D, SEMA7A, SEMG1, SEMG2, SEPHS2, SEPSECS, SEPTIN10, SEPTIN11, SEPTIN2, SEPTIN7, SEPTIN8, SEPTIN9, SERBP1, SERINC1, SERINC2, SERINC3, SERINC5, SERPINA1, SERPINA3, SERPINA4, SERPINA5, SERPINA6, SERPINA7, SERPINB1, SERPINB12, SERPINB13, SERPINB2, SERPINB3, SERPINB4, SERPINB5, SERPINB6, SERPINB8, SERPINB9, SERPINC1, SERPIND1, SERPINE1, SERPINE2, SERPINF1, SERPINF2
62. SERPING1, SERPINH1, SERPINI1, SET, SETD7, SF3B1, SF3B3, SFN, SFPQ, SFRP1, SFXN1, SGPL1, SGSH, SH2D4A, SH3BGRL, SH3BGRL3, SH3BP1, SH3BP2, SH3BP4, SH3D19, SH3GL1, SH3GL2, SH3GLB1, SH3GLB2, SH3KBP1, SH3RF1, SH3TC1, SH3YL1, SHANK2, SHB, SHBG, SHC1, SHH, SHISA4, SHISA5, SHKBP1, SHMT1, SHMT2, SHOC2, SHPK, SI, SIAE, SIL1, SKAP1, SKIC3, SKIC8, SKP1, SLC11A2, SLC12A1, SLC12A2
63. SLC12A3, SLC12A4, SLC12A7, SLC12A8, SLC12A9, SLC13A2, SLC13A3, SLC15A2, SLC16A1, SLC16A3, SLC16A4, SLC17A5, SLC1A1, SLC1A4, SLC1A5, SLC22A11, SLC22A12, SLC22A13, SLC22A2, SLC22A4, SLC22A6, SLC22A7, SLC22A8, SLC23A1, SLC24A3, SLC25A1, SLC25A3, SLC25A4, SLC25A5, SLC25A6, SLC26A11, SLC26A2, SLC26A4, SLC27A2, SLC28A1, SLC29A1, SLC2A1, SLC2A13, SLC2A14, SLC2A2, SLC2A3, SLC2A5, SLC2A8, SLC2A9, SLC30A7, SLC31A1, SLC34A1, SLC35D1, SLC35F6, SLC36A2
64. SLC38A1, SLC38A2, SLC38A5, SLC39A14, SLC3A1, SLC3A2, SLC44A1, SLC44A2, SLC44A4, SLC45A2, SLC47A1, SLC4A1, SLC4A10, SLC4A4, SLC4A7, SLC52A3, SLC5A1, SLC5A10, SLC5A12, SLC5A2, SLC5A6, SLC5A8, SLC5A9, SLC6A13, SLC6A14, SLC6A19, SLC6A20, SLC7A5, SLC7A8, SLC9A1, SLC9A3, SLCO4C1, SLIT2, SLIT3, SLK, SLPI, SLURP1, SMAD1, SMAD2, SMARCA1, SMC1A, SMC1B, SMIM24, SMO, SMPD1, SMPDL3B, SMS, SMURF1, SNAP23, SNAP29
65. SNCG, SND1, SNF8, SNRNP200, SNRPA, SNRPD1, SNRPD2, SNRPD3, SNRPE, SNRPG, SNU13, SNX1, SNX12, SNX17, SNX18, SNX2, SNX27, SNX3, SNX33, SNX4, SNX5, SNX6, SNX9, SOD1, SOD2, SOD3, SORD, SORL1, SORT1, SOST, SOWAHC, SOX13, SPAG9, SPARC, SPARCL1, SPART, SPAST, SPATS2L, SPCS3, SPINK5, SPINT1, SPINT2, SPNS1, SPOCK1, SPON2, SPP1, SPP2, SPPL2A, SPR, SPRR1A
66. SPRR2A, SPRR3, SPTAN1, SPTB, SPTBN1, SPTBN2, SPTBN4, SPTLC1, SPTLC2, SQOR, SQSTM1, SRC, SRGAP1, SRGAP2, SRGAP3, SRGN, SRI, SRP14, SRP54, SRP72, SRP9, SRPRB, SRPX, SRPX2, SRRM2, SRSF1, SRSF2, SRSF3, SRSF6, SRSF7, SSB, SSBP1, SSH3, SSR1, SSR4, SSRP1, SSX2, ST13, ST14, ST3GAL4, ST3GAL6, ST6GAL1, STAM, STAM2, STAMBP, STAP1, STAP2, STARD10, STARD9, STAT1
67. STAT3, STAT5A, STAT5B, STAT6, STEAP2, STEAP4, STIP1, STK10, STK11, STK24, STK25, STK26, STK3, STK38, STK39, STMN1, STOM, STOML2, STON1, STRA6, STRADA, STRADB, STRAP, STUB1, STUM, STX12, STX2, STX3, STX4, STX6, STX7, STX8, STXBP1, STXBP2, STXBP3, STXBP4, STXBP6, STYK1, SUB1, SUCLG1, SUCNR1, SULF2, SULT1A2, SULT1C2, SULT2B1, SUMO2, SUN2, SUPT16H, SUPT6H, SURF4
68. SUSD2, SUV39H2, SVIL, SVIP, SWAP70, SYAP1, SYK, SYNCRIP, SYNE1, SYNE2, SYNE3, SYNGR2, SYPL1, SYT1, SYT7, SYTL1, SYTL2, SYTL3, SYTL4, SYTL5, SZT2, TAB3, TACC2, TACSTD2, TAF6L, TAGLN, TAGLN2, TALDO1, TANGO2, TAOK1, TAOK2, TAOK3, TARDBP, TARS1, TARS3, TATDN1, TAX1BP1, TBC1D1, TBC1D10A, TBC1D10B, TBC1D17, TBC1D23, TBC1D24, TBC1D4, TBC1D8B, TBC1D9B, TBCA, TBCB, TBCD, TBCK
69. TBK1, TC2N, TCAF1, TCAF2, TCN2, TCP1, TCP11L2, TDRD3, TECPR1, TECR, TENM1, TENM3, TENM4, TES, TEX14, TF, TFF2, TFRC, TGFBI, TGFBR3, TGFBRAP1, TGM1, TGM2, TGM3, TGM4, THBS1, THBS2, THBS4, THOP1, THRAP3, THY1, TIAL1, TIMP2, TIMP3, TINAGL1, TIPRL, TJP1, TJP2, TJP3, TKFC, TKT, TLN1, TLN2, TLNRD1, TLR2, TLR3, TM7SF3, TM9SF4, TMA7, TMBIM1
70. TMC4, TMCO1, TMED10, TMED9, TMEM106B, TMEM109, TMEM132A, TMEM176A, TMEM176B, TMEM192, TMEM205, TMEM237, TMEM256, TMEM30A, TMEM30B, TMEM33, TMEM43, TMEM52B, TMEM63A, TMEM9, TMLHE, TMOD2, TMOD3, TMPO, TMPRSS11B, TMPRSS11D, TMPRSS11E, TMPRSS2, TMSB4X, TMT1A, TNC, TNFAIP2, TNIK, TNK2, TNKS1BP1, TNPO1, TNPO2, TNPO3, TNS2, TNS3, TNXB, TOGARAM1, TOLLIP, TOM1, TOM1L1, TOM1L2, TOMM22, TOMM40, TOMM70, TOP1
71. TOR1A, TOR1AIP2, TP53I3, TPD52L1, TPD52L2, TPI1, TPM1, TPM2, TPM3, TPM4, TPMT, TPP1, TPP2, TPPP, TPPP2, TPPP3, TPR, TPRG1, TPST1, TPST2, TPT1, TRA2A, TRA2B, TRAF3IP1, TRAF4, TRAPPC1, TRAPPC10, TRAPPC9, TREH, TRHDE, TRIM16, TRIM25, TRIM28, TRIM29, TRIM40, TRIM47, TRIOBP, TRIP10, TRIP12, TRIP6, TRPM4, TRPM7, TRPV5, TRPV6, TSG101, TSN, TSNAX, TSPAN1, TSPAN14, TSPAN18
72. TSPAN3, TSPAN33, TSPAN4, TSPAN5, TSPAN6, TSPAN7, TSPAN8, TSPAN9, TSSK3, TST, TSTD1, TTC21B, TTC22, TTC38, TTC4, TTC8, TTLL12, TTN, TTR, TTYH3, TUBA1A, TUBA1B, TUBA1C, TUBA3C, TUBA3D, TUBA3E, TUBA4A, TUBA8, TUBAL3, TUBB, TUBB1, TUBB2A, TUBB2B, TUBB3, TUBB4A, TUBB4B, TUBB6, TUBB8, TUBG1, TUBGCP2, TUFM, TWF1, TWF2, TXN, TXNDC16, TXNDC17, TXNDC5, TXNIP, TXNL1, TXNRD1
73. TYK2, TYMP, UACA, UAP1, UAP1L1, UBA1, UBA2, UBA3, UBA5, UBA52, UBA6, UBASH3A, UBB, UBE2D3, UBE2K, UBE2L3, UBE2M, UBE2N, UBE2NL, UBE2V1, UBE2V2, UBE2Z, UBE3C, UBE4A, UBL3, UBQLN1, UBQLN2, UBR4, UBTD1, UBTD2, UBXN6, UCHL1, UCHL3, UCN3, UEVLD, UFC1, UFL1, UFM1, UGDH, UGGT1, UGP2, UGT1A6, UGT1A8, UGT1A9, UGT2B7, ULK3, UMOD, UMPS, UNC13B, UNC13D
74. UNC45A, UNC80, UNC93A, UNC93B1, UPF1, UPF2, UPK1A, UPK1B, UPK2, UPK3A, UPP1, UQCR10, UQCRC1, UQCRC2, UQCRFS1, URB1, UROD, USH1C, USO1, USP12, USP14, USP15, USP24, USP32, USP34, USP4, USP40, USP47, USP5, USP6NL, USP7, USP8, USP9X, UXS1, VAMP2, VAMP3, VAMP5, VAMP7, VAMP8, VAPA, VAPB, VARS1, VASN, VASP, VAT1, VAV2, VAV3, VCAN, VCL, VCP
75. VDAC1, VDAC2, VDAC3, VIL1, VIM, VMO1, VNN1, VPS13C, VPS16, VPS18, VPS25, VPS26A, VPS26B, VPS28, VPS29, VPS33A, VPS33B, VPS35, VPS35L, VPS36, VPS37A, VPS37B, VPS37C, VPS37D, VPS45, VPS4A, VPS4B, VPS50, VPS52, VPS53, VPS8, VSIG4, VTA1, VTN, VWA1, VWA5A, VWA7, VWF, WARS1, WASF2, WASF3, WASHC1, WASHC2C, WASHC4, WASHC5, WASL, WBP2, WDR1, WDR19, WDR20
76. WDR35, WDR37, WDR48, WDR7, WDR72, WDR81, WDR91, WFDC2, WIPF2, WWP1, WWP2, XPNPEP1, XPNPEP2, XPNPEP3, XPO1, XPO7, XPOT, XRCC5, XRCC6, XXYLT1, XYLB, XYLT2, YAP1, YARS1, YBX1, YBX3, YES1, YKT6, YOD1, YWHAB, YWHAE, YWHAG, YWHAH, YWHAQ, YWHAZ, ZBTB4, ZC3H14, ZC3HAV1, ZDBF2, ZDHHC1, ZFAND2B, ZFP1, ZFYVE19, ZFYVE21, ZG16B, ZMPSTE24, ZNF25, ZNF292, ZNG1C, ZSCAN16
77. ZSWIM1, ZSWIM8, ZYX

Category: Membrane vesicles